Pathway: chorismate biosynthesis
Organism: Bacillus mycoides (strain KBAB4) (Bacillus weihenstephanensis)

Class: Metabolic intermediate biosynthesis

Sub-pathway: chorismate from D-erythrose 4-phosphate and phosphoenolpyruvate
Step 2 of 7: 3-dehydroquinate synthase, gene aroB (BcerKBAB4_1441), UniProt A9VMC6, EC 4.2.3.4
  7-phospho-2-dehydro-3-deoxy-D-arabino-heptonate = 3-dehydroquinate + phosphate [RHEA:21968]
  Cofactors: Co(2+), Zn(2+), NAD(+)
  Location: Cytoplasm
  Evidence for the pathway: by sequence model
Step 3 of 7: 3-dehydroquinate dehydratase, gene aroQ (BcerKBAB4_4052), UniProt A9VGY2, EC 4.2.1.10
  3-dehydroquinate = 3-dehydroshikimate + H2O [RHEA:21096]
  Function: Catalyzes a trans-dehydration via an enolate intermediate.
  Evidence for the pathway: by sequence model
Step 4 of 7: Shikimate dehydrogenase (NADP(+)), gene aroE (BcerKBAB4_4185), UniProt A9VHW1, EC 1.1.1.25
  shikimate + NADP(+) = 3-dehydroshikimate + NADPH + H(+) [RHEA:17737]
  Function: Involved in the biosynthesis of the chorismate, which leads to the biosynthesis of aromatic amino acids. Catalyzes the reversible NADPH linked reduction of 3-dehydroshikimate (DHSA) to yield shikimate (SA).
  Evidence for the pathway: by sequence model
Step 5 of 7: Shikimate kinase, gene aroK (BcerKBAB4_4089), UniProt A9VH19, EC 2.7.1.71
  shikimate + ATP = 3-phosphoshikimate + ADP + H(+) [RHEA:13121]
  Cofactors: Mg(2+)
  Location: Cytoplasm
  Evidence for the pathway: by sequence model
